GOT2P1 (Homo sapiens): relations recorded in Comparative Toxicogenomics Database

GOT2P1 is affected by methotrexate [PMID 24449571].